Reaction: (1,4-beta-D-Glucuronan)n <-> (1,4-beta-D-Glucuronan)n-1 + Glucuronate (SABIO-RK)

Stenotrophomonas maltophilia: enzyme (EC 4.2.2.26).
  - (1,4-beta-D-Glucuronan)n => (1,4-beta-D-Glucuronan)n-1 + Glucuronate; rate law Michaelis-Menten; recombinant; pH 8, 25 °C; concentration((1,4-beta-D-Glucuronan)n) 0.0078 to 4 mg/ml, Km((1,4-beta-D-Glucuronan)n) 0.0014 M, kcat 0.4 s^-1, concentration(unknown compound) 0.01 mg/ml, kcat/Km((1,4-beta-D-Glucuronan)n) 300 M^-1 s^-1